Schematic presentation of the process of atherosclerosis attenuation by DBZ
DBZ (Danshensu Bingpian Zhi), a Novel Natural Compound Derivative, Attenuates Atherosclerosis in Apolipoprotein E–Deficient Mice. Jing Wang, et al. J Am Heart Assoc. 2017 Oct;6(10):e006297. PMC5721843, F6

Schematic presentation of the process of atherosclerosis attenuation by DBZ. DBZ suppresses NF‐κB activation and decreases pro‐inflammatory cytokine release and macrophage migration. Meanwhile, DBZ promotes cholesterol efflux and inhibits foam cell formation by activating the LXRα‐ABCA1 signaling pathway. ABCA1 indicates ATP binding cassette subfamily A member 1; apoA‐1, apolipoprotein A‐1; DBZ, Danshensu Bingpian Zhi; LXRα, liver X receptor α; NF‐κB, nuclear factor κB.

Candidate Homo sapiens genes, from OCR of the figure and alias matching: ABCA1, NR1H3, NFKB1
